Network: Tethering of late endosomes and lysosomes
KEGG network element N01300, Homo sapiens
Type: Reference

[Definition]
ARL8B == PLEKHM1 == RAB7 == HOPS

[Steps]
1. ARL8B forms a complex with PLEKHM1.
2. PLEKHM1 forms a complex with RAB7 (RAB7A, RAB7B).
3. RAB7 forms a complex with HOPS (VPS39+VPS41+VPS11+VPS18+VPS16+VPS33A).

[Genes]
  ARL8B; ADP ribosylation factor like GTPase 8B (GeneID 55207)
  PLEKHM1; pleckstrin homology and RUN domain containing M1 (GeneID 9842)
  RAB7A; RAB7A, member RAS oncogene family (GeneID 7879)
  RAB7B; RAB7B, member RAS oncogene family (GeneID 338382)
  VPS39; VPS39 subunit of HOPS complex (GeneID 23339)
  VPS41; VPS41 subunit of HOPS complex (GeneID 27072)
  VPS11; VPS11 core subunit of CORVET and HOPS complexes (GeneID 55823)
  VPS18; VPS18 core subunit of CORVET and HOPS complexes (GeneID 57617)
  VPS16; VPS16 core subunit of CORVET and HOPS complexes (GeneID 64601)
  VPS33A; VPS33A core subunit of CORVET and HOPS complexes (GeneID 65082)

[Network maps]
  Salmonella (nt06181)

[References]
  Trivedi PC et al. Lysosomal Biology and Function: Modern View of Cellular Debris Bin. Cells 9:E1131 (2020) doi:10.3390/cells9051131
  Marwaha R et al. The Rab7 effector PLEKHM1 binds Arl8b to promote cargo traffic to lysosomes. J Cell Biol 216:1051-1070 (2017) doi:10.1083/jcb.201607085
